Indoleacetate (cpd00703) in ModelSEED biochemistry

formula C10H8NO2, charge -1, mass 174.0; SMILES O=C([O-])Cc1c[nH]c2ccccc12; InChIKey SEOVTRFCIGRIMH-UHFFFAOYSA-M

Synonyms: (1H-indol-3-yl)acetate; (Indol-3-yl)acetate; (indol-3-yl)acetate; 1H-indol-3-ylacetate; 2-(indol-3-yl)ethanoate; 3-indoleacetic acid; IAA; Indole-3-acetate

KEGG C00954; MetaCyc INDOLE_ACETATE_AUXIN; ChEBI 30854; BiGG ind3ac

Formed in:
- H2O + NAD + Indoleacetaldehyde => NADH + 2 H+ + Indoleacetate (rxn01937, EC 1.2.1.3)
- 2 H2O + O2 + 2 Indoleacetaldehyde => H2O2 + 4 H+ + 2 Indoleacetate (rxn01940, EC 1.2.3.7)
- 2 H2O + 3-Indoleacetonitrile => NH3 + Indoleacetate (rxn02219, EC 3.5.5.1)
- H2O + Indole-3-acetamide => NH3 + Indoleacetate (rxn02222, EC 3.5.1.4)
- Indoleacetate [inside] <=> Indoleacetate [outside] (rxn09741)
- H2O + NADP + Indoleacetaldehyde => NADPH + 2 H+ + Indoleacetate (rxn09882, EC 1.2.1.5)
- H+ [inside] + Indoleacetate [inside] <=> H+ [outside] + Indoleacetate [outside] (rxn10560)
- H2O + O2 + Indoleacetaldehyde => H2O2 + H+ + Indoleacetate (rxn11964, EC 1.2.3.7)
- indol => Indoleacetate (rxn15765, EC 2.5.1.-)
- H2O + IAA methyl ester <=> H+ + Methanol + Indoleacetate (rxn21076, EC 3.1.1.1)
- Acetate + indol <=> 2 H+ + Indoleacetate (rxn23703)
- H2O + IAA-Ala <=> L-Alanine + Indoleacetate (rxn23826, EC 3.5.1.-, 3.5.1.M7)
- H2O + IAA-Leu <=> L-Leucine + Indoleacetate (rxn23828, EC 3.5.1.-)
- H2O + 6-O-indol-3-ylacetyl-beta-D-glucose => H+ + beta-D-Glucose + Indoleacetate (rxn23835, EC 3.1.-.-)
- H2O + 4-O-indol-3-ylacetyl-beta-D-glucose => H+ + beta-D-Glucose + Indoleacetate (rxn23836, EC 3.1.-.-)
- H2O + Indole-3-acetyl-beta-1-D-glucose => H+ + beta-D-Glucose + Indoleacetate (rxn23837, EC 3.1.-.-)
- H2O + Indole-3-acetyl-myo-inositol => H+ + L-Inositol + Indoleacetate (rxn23838)
- H2O + Indoleacetaldehyde + NAD-P-OR-NOP <=> 2 H+ + Indoleacetate + NADH-P-OR-NOP (rxn24106, EC 1.2.1.5)
- H2O + IAA-CoA <=> CoA + 13 H+ + Indoleacetate (rxn28502, EC 3.1.2.-)
- NADPH + O2 + H+ + Indolepyruvate => H2O + NADP + CO2 + Indoleacetate (rxn28899, EC 1.14.13.-, 1.14.13.168)
- O2 + 2 Indoleacetaldehyde => H2O2 + 2 Indoleacetate (rxn30711)
- 3-Indoleacetonitrile => NH3 + Indoleacetate (rxn30788)
- H2O + O2 + Indoleacetaldehyde => ADP + H2O2 + Indoleacetate (rxn31665, EC 1.2.3.7)
- H2O + 6-O-indol-3-ylacetyl-beta-D-glucose => D-Glucose + H+ + Indoleacetate (rxn40759)
- H2O + Indole-3-acetyl-beta-1-D-glucose => D-Glucose + H+ + Indoleacetate (rxn42700)
- H2O + 4-O-indol-3-ylacetyl-beta-D-glucose => D-Glucose + H+ + Indoleacetate (rxn42733)
- Acetate + indol + Acceptor <=> Indoleacetate + Donor-H2 (rxn45779)
Consumed in:
- O2 + H+ + Indoleacetate => CO2 + 3-Methyldioxyindole (rxn02218)
- UDP-glucose + Indoleacetate <=> UDP + Indole-3-acetyl-beta-1-D-glucose (rxn02220, EC 2.4.1.121)
- ATP + L-Lysine + Indoleacetate <=> ADP + Phosphate + H+ + N6-[(Indol-3-yl)acetyl]-L-lysine (rxn02221, EC 6.3.2.20)
- O2 + Indoleacetate => 2-Formaminobenzoylacetate (rxn02223, EC 1.13.11.-)
- ATP + CoA + Indoleacetate <=> PPi + AMP + S-2-(Indol-3-yl)acetyl-CoA (rxn10586)
- UDP-glucose + Indoleacetate <=> UDP + Indole-3-acetyl-beta-1-D-glucoside (rxn11976)
- Indoleacetate + UDP-GLUCOSE <=> UDP + Indole-3-acetyl-beta-1-D-glucose (rxn17505, EC 2.4.1.121)
- ATP + Glycine + Indoleacetate <=> PPi + AMP + H+ + IAA-Gly (rxn20903, EC 6.3.-.-)
- ATP + L-Isoleucine + Indoleacetate <=> PPi + AMP + H+ + IAA-Ile (rxn20904, EC 6.3.-.-)
- ATP + L-Methionine + Indoleacetate <=> PPi + AMP + H+ + IAA-Met (rxn20905, EC 6.3.-.-)
- ATP + L-Tyrosine + Indoleacetate => PPi + AMP + H+ + IAA-Tyr (rxn20906, EC 6.3.-.-)
- ATP + L-Tryptophan + Indoleacetate <=> PPi + AMP + H+ + IAA-Trp (rxn20907, EC 6.3.-.-)
- ATP + L-Proline + Indoleacetate <=> PPi + AMP + H+ + IAA-Pro (rxn20908, EC 6.3.-.-)
- Indoleacetate <=> Indole-3-carboxylate (rxn22529)
- Indoleacetate + POLYPEPTIDE <=> INDOLE-3-ACETYL-POLYPEPTIDE (rxn23819)
- ATP + L-Alanine + Indoleacetate <=> PPi + AMP + H+ + IAA-Ala (rxn23820, EC 6.3.-.-)
- ATP + L-Leucine + Indoleacetate <=> PPi + AMP + H+ + IAA-Leu (rxn23821, EC 6.3.-.-)
- ATP + L-Aspartate + Indoleacetate <=> PPi + AMP + H+ + IAA-Asp (rxn23822, EC 6.3.-.-)
- ATP + L-Glutamate + Indoleacetate <=> PPi + AMP + H+ + IAA-Glu (rxn23823, EC 6.3.-.-)
- ATP + L-Glutamine + Indoleacetate <=> PPi + AMP + H+ + IAA-Gln (rxn23824, EC 6.3.-.-)
- H2O + Indoleacetate => 2 H+ + 2-indolinone-3-acetate (rxn23840)
- O2 + Indoleacetate => 3-OH-2-oxindole-3-acetate (rxn23879)
- O2 + 2 H+ + Indoleacetate => H2O + indole-3-glycolate (rxn24072, EC 1.13.99.3)
- Indoleacetate + Glucosylated-Glucose-Acceptors <=> IAA-N-Glc + Non-Glucosylated-Glucose-Acceptors (rxn25354, EC 2.4.1.-)
- ATP + L-Valine + Indoleacetate <=> PPi + AMP + H+ + IAA-Val (rxn25361, EC 6.3.-.-)
- ATP + L-Phenylalanine + Indoleacetate <=> PPi + AMP + H+ + IAA-Phe (rxn25362, EC 6.3.-.-)
- S-Adenosyl-L-methionine + Indoleacetate <=> S-Adenosyl-homocysteine + IAA methyl ester (rxn25866, EC 2.1.1.-, 2.1.1.278)
- L-Aspartate + Indoleacetate <=> H2O + IAA-Asp (rxn30813)
- L-Glutamate + Indoleacetate <=> H2O + IAA-Glu (rxn30814)
- L-Glutamine + Indoleacetate <=> H2O + IAA-Gln (rxn30815)
- Indoleacetate => ADP + indol (rxn31732, EC 2.5.1.-)
- NADH + O2 + H+ + Indoleacetate => H2O + NAD + (2-hydroxy-1H-indol-3-yl)acetate (rxn41468, EC 1.14.13.235)
- ATP + L-Glutamine + Indoleacetate => PPi + AMP + H+ (rxn41924)
- Indoleacetate + Glucosylated-Glucose-Acceptors <=> IAA-N-Glc (rxn43052)
- H2O + Indoleacetate + Acceptor <=> 2-indolinone-3-acetate + Donor-H2 (rxn43794)
- ATP + L-Leucine + Indoleacetate => PPi + AMP + H+ (rxn46381)
- O2 + Indoleacetate + Donor-H2 <=> H2O + Acceptor + indole-3-glycolate (rxn47947)
- NADH + O2 + H+ + Indoleacetate => H2O + NAD + 2-indolinone-3-acetate (rxn51345)
- H+ + Indoleacetate => CO2 + Skatole (rxn54628)
- ATP + H+ + Indoleacetate <=> PPi + (indol-3-yl)acetyl-AMP (rxn56771)
- Succinyl-CoA + Indoleacetate <=> Succinate + S-2-(Indol-3-yl)acetyl-CoA (rxn56778)
- O2 + Indoleacetate => H2O2 + 2-[(3Z)-indol-3-ylidene]acetate (rxn57350)
- H2O + O2 + Indoleacetate => H2O2 + indole-3-glycolate (rxn58805)